A compound

Properties
  Formula: C3H10N6S2
  Exact mass: 194.0408
  Mol weight: 194.2817

Classification
  Pesticides > Obsolete pesticides > Rodenticides > Others

The compound described above: Bisthiosemi
KEGG compound C19137

Cross-references
  CAS: 39603-48-0
  PubChem: 124489809
  ChEBI: 82257
